Organism: Pseudomonas aeruginosa PAO1
Location: Cytoplasmic
General function: cellular amino acid metabolic process, histidine metabolic process, histidine biosynthetic process, O antigen biosynthetic process
Specific function: transferase activity, transferring pentosyl groups

## Reactions
L-glutamine + H2O => L-glutamate + ammonium

## Gene Ontology
Component: cytoplasm
Function: transferase activity, transferring pentosyl groups
Process: cellular amino acid metabolic process; histidine metabolic process; histidine biosynthetic process; O antigen biosynthetic process

Protein: glutamine amidotransferase (hisH2, PA3152)